Candidate Homo sapiens genes, from OCR of the figure and alias matching: VCX3A, PPP3CC, PPP3CA, MUC7, SOX9, PPP3R1, PPP3CB, PPP3R2

Caption: The transcriptomic response of A. niger towards FK506. (A) Schematic overview of the calcineurin singalling pathway and the site of action of FK506. (B) Selected FK506 responsive genes clustered into different functional categories (based on Additional file ).
Paper: The capacity of Aspergillus niger to sense and respond to cell wall stress requires at least three transcription factors: RlmA, MsnA and CrzA. Markus RM Fiedler, et al. Fungal Biol Biotechnol. 2014;1:5. PMC5598236, F2
Pathway figure: The transcriptomic response of A
